A biochemical reaction

Equation
Dimethylallyl diphosphate + L-Tryptophan <=> Diphosphate + 7-(3-Methylbut-2-enyl)-L-tryptophan

Compounds
- Diphosphate (C00013, H4P2O7)
- L-Tryptophan (C00078, C11H12N2O2)
- Dimethylallyl diphosphate (C00235, C5H12O7P2)
- 7-(3-Methylbut-2-enyl)-L-tryptophan (C19767)

Substrate-product pairs
- L-Tryptophan / 7-(3-Methylbut-2-enyl)-L-tryptophan (RC00209)

Name of this reaction: dimethylallyl-diphosphate:L-tryptophan 7-dimethylallyltransferase
KEGG reaction R09638

Enzymes
- 7-dimethylallyltryptophan synthase (EC 2.5.1.80)

Cross-references
- RHEA: 30566
